A biochemical reaction

Equation:
(-)-Drimenol + [Reduced NADPH---hemoprotein reductase] + Oxygen <=> Drimendiol + [Oxidized NADPH---hemoprotein reductase] + H2O

Compounds:
- H2O (C00001, H2O)
- Oxygen (C00007, O2)
- [Reduced NADPH---hemoprotein reductase] (C03024)
- [Oxidized NADPH---hemoprotein reductase] (C03161)
- (-)-Drimenol (C19743, C15H26O)
- Drimendiol (C21843, C15H26O2)

Substrate-product pairs:
- (-)-Drimenol / Drimendiol (RC00724)

This reaction is drimenol,[reduced NADPH---hemoprotein reductase]:oxygen oxidoreductase (drimendiol forming).
KEGG reaction R12010

Enzymes:
- drimenol monooxygenase (EC 1.14.14.72)

Cross-references:
- RHEA: 55507
